Organism: Nitratidesulfovibrio vulgaris (strain ATCC 29579 / DSM 644 / CCUG 34227 / NCIMB 8303 / VKM B-1760 / Hildenborough) (Desulfovibrio vulgaris)

Member: Flavin-dependent thymidylate synthase, gene thyX (DVU_2254), UniProt Q729U4, EC 2.1.1.148
  dUMP + (6R)-5,10-methylene-5,6,7,8-tetrahydrofolate + NADPH + H(+) = dTMP + (6S)-5,6,7,8-tetrahydrofolate + NADP(+) [RHEA:29043]
  Cofactors: FAD
  Evidence for the pathway: by sequence model

Pathway: dTTP biosynthesis (pyrimidine metabolism) in Nitratidesulfovibrio vulgaris (strain ATCC 29579 / DSM 644 / CCUG 34227 / NCIMB 8303 / VKM B-1760 / Hildenborough) (Desulfovibrio vulgaris).
